CDK11A: innate immunity interactions
Curated in InnateDB. Organism: Homo sapiens.

- CDK11A interacts with CCNL1 (physical association). affinity chromatography technology, PMID 11683997; affinity chromatography technology, PMID 14623875; anti tag coimmunoprecipitation, epithelial cell, embryonic kidney cell line, PMID 22988298